(A and B) The hybrid pathway of nicotine oxidative degradation by A
6-Hydroxypseudooxynicotine Dehydrogenase Delivers Electrons to Electron Transfer Flavoprotein during Nicotine Degradation by Agrobacterium tumefaciens S33. Rongshui Wang, et al. Appl Environ Microbiol. 2019 Jun 1;85(11):e00454-19. PMC6532033, F1

(A and B) The hybrid pathway of nicotine oxidative degradation by A. tumefaciens S33 (A) and the arrangement of pno, etfAB-I, and euo genes in the genome of A. tumefaciens S33 (B). NdhAB, nicotine dehydrogenase; Paz, pseudoazurin; Hno, 6-hydroxynicotine oxidase; Pno, 6-hydroxypseudooxynicotine oxidase (renamed 6-hydroxypseudooxynicotine dehydrogenase in this study); EtfAB-I, electron transfer flavoprotein; Euo, electron transfer flavoprotein:ubiquinone oxidoreductase; ETC, electron transport chain; Ald, predicted aldehyde dehydrogenase; Hsh, 6-hydroxy-3-succinoylpyridine hydroxylase; mfs, predicted major facilitator superfamily transporter gene; TCA, tricarboxylic acid; tetR, predicted TetR family transcriptional regulator gene. Purple arrows, genes encoding key enzymes in nicotine degradation characterized in this study; red arrows, genes encoding enzymes characterized previously; orange arrow, predicted gene encoding key enzyme for nicotine degradation; green arrows, predicted transporter and regulatory genes; and gray arrows, genes with unknown function.

Candidate Homo sapiens genes, from OCR of the figure and alias matching: TRPM6, ABCD1
